Model of RAN1 Function.Copper ion (filled circle) is hypothesized to be transported into the cell and brought to the RAN1 protein by the Arabidopsis homologs of the yeast CTR1 and ATX1 genes, called COPT1 and CCH1, respectively
A Strong Loss-of-Function Mutation in RAN1 Results in Constitutive Activation of the Ethylene Response Pathway as Well as a Rosette-Lethal Phenotype. Keith E. Woeste, et al. Plant Cell. 2000 Mar;12(3):443-456. PMC139843, F8

Model of RAN1 Function.Copper ion (filled circle) is hypothesized to be transported into the cell and brought to the RAN1 protein by the Arabidopsis homologs of the yeast CTR1 and ATX1 genes, called COPT1 and CCH1, respectively. The RAN1 protein (open circle) then delivers copper ion to the ETR1 apoprotein (apo), which then becomes functional and possibly is transported to the plasma membrane. In the absence of ethylene, ETR1 functions to activate CTR1, which is a negative regulator of the ethylene response pathway. Analysis of the ran1-3 mutant suggests that the protein also is required for the function of additional cuproenzymes, which are represented by the open triangle. Arrows indicate either direct or indirect interactions between elements. See the text for additional details.
